FMN regulon
Vibrio vulnificus CMCP6, RegPrecise 3

Biological process: Riboflavin biosynthesis
Effector: Flavin mononucleotide
Regulator family: RF00050
Regulog: FMN - Vibrionales
Regulator type: RNA regulatory element
Size: 1 genes in 1 operons
Method: comparative genomics reconstruction; positions are relative to the first gene's start codon

Regulated operons:
- ribB. Element: TTTTTATTCTCAGGG... at -238 (score 125.3). Genes: ribB (VV21426): 3,4-dihydroxy-2-butanone 4-phosphate synthase.
